Type I inositol 3,4-bisphosphate 4-phosphatase (gene INPP4A, UniProt Q96PE3, HMDBP06156, locus 2q11.2); also called Inositol polyphosphate 4-phosphatase type I

Organism: Homo sapiens
Type: enzyme
EC: 3.1.3.66
General function: Involved in phosphatidyl-inositol-4,5-bisphosphate 4-ph
Specific function: Catalyzes the hydrolysis of the 4-position phosphate of phosphatidylinositol 3,4-bisphosphate, inositol 1,3,4-trisphosphate and inositol 3,4-bisphosphate.

Reactions:
1-phosphatidyl-myo-inositol 3,4-bisphosphate + Water = 1-phosphatidyl-1D-myo-inositol 3-phosphate + Phosphate (experimental data)
reaction R04372 (experimental data)
1-Phosphatidyl-1D-myo-inositol 3,4-bisphosphate + Water = 1-Phosphatidyl-1D-myo-inositol 3-phosphate + Phosphate (experimental data; R07299)

Pathways:
Inositol phosphate metabolism (map00562); Inositol phosphate metabolism (map00562); Inositol Phosphate Metabolism (SMP00462); phosphatidylinositol signaling pathway; Phosphatidylinositol signaling system (map04070)

Associated metabolites:
D-myo-Inositol 3,4-bisphosphate; D-myo-Inositol 3-phosphate; Phosphate; Water; myo-Inositol 1-phosphate

Gene Ontology:
Biological process: small molecule metabolic process; signal transduction; phosphatidylinositol-3-phosphate biosynthetic process
Cellular component: cytosol
Molecular function: phosphatidylinositol-4,5-bisphosphate 4-phosphatase activity; phosphatidylinositol-3,4-bisphosphate 4-phosphatase activity

References:
PMID 15815621, PMID 15489334, PMID 19690332, PMID 9295334, PMID 7608176, PMID 11485317